Akt and NFKB signaling in drug resistance mechanism of tumor cells
The multiple facets of drug resistance: one history, different approaches. Evandro Luís Niero, et al. J Exp Clin Cancer Res. 2014;33(1):37-37. PMC4041145, Figure 1

The role of Akt and NF-κB signaling in drug resistance mechanism of tumor cells. Several drugs induce the activation of Akt and NF-κB signaling pathways. Akt activation inhibits the P53 and BAD pathways leading to cell survival. Akt also stimulates Ikk, which inhibits IκB and triggers NF-κB signaling pathway. NF-κB activates C-Myc and COX 2 that are mainly involved in cell proliferation and angiogenesis, respectively. Both Akt and NF-κB activate the antiapoptotic proteins Bcl-2 and Bcl-xL, inhibiting the Cytochrome-c release from mitochondria, and Cyclin D1, which contributes to cell cycle progression. Akt and NF-κB also inhibit the caspase cascade by XIAP and Survivin activation, respectively.

Automatic matches of the figure's words to Homo sapiens gene names (unchecked): XIAP, MDM2, MT-CO2, BAD
